Organism: Homo sapiens

Regulation collected from pathway and interaction resources:
AR (Androgen receptor) regulates transcription of [this gene product] [HOCOMOCO, HTRIdb, PAZAR, ReMap, DoRothEA confidence B; PMID 20610535]
FOXP3 (Forkhead box protein P3) regulates transcription of [this gene product] [HTRIdb; PMID 20554955]

Intercellular roles and location: intracellular

Target: ZNF407
Identifier: Q9C0G0
Protein name: Zinc finger protein 407